Organism: Rickettsia akari (strain Hartford)

Sub-pathway: heme A from heme O
Step 1 of 1: Heme A synthase, gene ctaA (A1C_01865), UniProt A8GMQ9, EC 1.17.99.9
  Fe(II)-heme o + 2 A + H2O => Fe(II)-heme a + 2 AH2 [RHEA:63388]
  Cofactors: heme b
  Location: Cell membrane; Multi-pass membrane protein
  Function: Catalyzes the conversion of heme O to heme A by two successive hydroxylations of the methyl group at C8. The first hydroxylation forms heme I, the second hydroxylation results in an unstable dihydroxymethyl group, which spontaneously dehydrates, resulting in the formyl group of heme A.
  Evidence for the pathway: by sequence model

Pathway: heme A biosynthesis (porphyrin-containing compound metabolism) in Rickettsia akari (strain Hartford).
